Pathway figure: Activity regulation of NADPH oxidases (NOXs/RBOHs) in plant immunity of rice
Paper: NADPH Oxidases: The Vital Performers and Center Hubs during Plant Growth and Signaling. Chun-Hong Hu, et al. Cells. 2020 Feb;9(2):437. PMC7072856, F3

Caption: The activity regulation of NADPH oxidases (NOXs/RBOHs) in plant immunity of rice. Two receptor-like cytoplasmic kinases (RLCKs), OsRLCK185 and OsRLCK176, can be directly phosphorylated by a plasma membrane-localized receptor-like kinase, OsCERK1 [,,], which is associated with receptor-like kinases OsLYP4 or OsLYP6 when induced by PGN, but associated with OsLYP4, OsLYP6 or OsCEBiP under chitin treatment []. In addition, OsCEBiP can form a homodimer upon chitin binding that is followed by heterodimerization with OsCERK1, creating a signaling-active sandwich-type receptor system [,]. Then, the phosphorylated OsRLCK185 triggers a MAPK cascade: OsMAPKKK18/24-OsMKK4-OsMPK3/6, to activate the downstream proteins directly, or perhaps act as the upstream of NOXs/RBOHs to enhance ROS production [,]. Similar to OsRLCK185, OsRLCK176 also activates MAPK cascades [], but the mechanism remains to be addressed as well. A ROP/RAC GTPase, OsRAC1, is also involved in the OsCERK1/OsCEBiP-mediated immune signaling, it activates OsRbohB for ROS production by directly interacting with the N-terminus of the NADPH oxidase [,]. Two other regulator factors, OsGEF1 and OsRACK1, also participate in this signaling pathway. OsGEF1 mediates the change between the RAC-GDP inactive form and the RAC-GTP active form as a molecular switch for the signaling [,], coupling with OsRACK1 [], after being phosphorylated by OsCERK1 []. In addition, OsRACK1 also functions as a scaffolding protein linking heterotrimeric G proteins and the MAPK cascade []. Phosphorylation functions in important roles in activating NOXs/RBOHs and contributes to oxidative burst. However, the phosphorylation of NOXs/RBOHs is not sufficient for full activation of the proteins []. The binding of influx Ca2+ to EF-hand region and the phosphorylation in the N-terminal region of OsRbohB by CDPK5/13 perhaps induce the conformational change in EF-hand region of the NOX/RBOH and therefore, expose the site for interaction with RAC GTPase in the N-terminal region, and subsequently activate OsRbohB for ROS production. In turn, the ROS produced by the NOX/RBOH and other components induce more Ca2+ influx and the elevated Ca2+ in cytosolic play a positive role to induce more Ca2+ efflux from intracellular Ca2+ stores. Meanwhile, Ca2+ accumulation reaches a threshold, which may serve as a negative feedback mechanism to terminate the OsRAC1–OsRbohB interaction and ROS production []. These results imply that CDPK and RAC synergistically regulate the activity of NOXs/RBOHs in Ca2+-dependent manner. Furthermore, the Ca2+-related negative feedback mechanism exerts an important function in regulating the RAC–NOX/RBOH interaction for maintaining the ROS homeostasis in rice plants. CDPK, calcium-dependent protein kinase; CEBiP, chitin elicitor-binding protein; CERK, chitin-elicitor receptor kinase; Gpro, GTP-binding protein; GEF, guanine nucleotide exchange factors; LYP, homologs of LysM proteins in rice; MAPK, mitogen-activated protein kinase; PGN, peptidoglycan; RACK, receptor for activated C-kinase; RLCK, receptor-like cytoplasmic kinases; ROP/RAC GTPase, a subfamily of Rho-type GTPases, which belongs to the Rat sarcoma (Ras) superfamily of small GTP-binding proteins; SIK1/MAP4K, salt inducible kinase 1.
